Cell division protein kinase 7 (gene CDK7, UniProt P50613, HMDBP01388, locus 5q12.1); also called 39 kDa protein kinase, CAK, CAK1, CDK-activating kinase, STK1, TFIIH basal transcription factor complex kinase subunit, p39 Mo15

Organism: Homo sapiens
Type: enzyme
EC: 2.7.11.22, 2.7.11.23
Location: Nucleus
General function: Involved in protein kinase activity
Specific function: Cyclin-dependent kinases (CDKs) are activated by the binding to a cyclin and mediate the progression through the cell cycle. Each different complex controls a specific transition between two subsequent phases in the cell cycle. CDK7 is the catalytic subunit of the CDK-activating kinase (CAK) complex, a serine-threonine kinase. CAK activates the cyclin-associated kinases CDK1, CDK2, CDK4 and CDK6 by threonine phosphorylation. CAK complexed to the core-TFIIH basal transcription factor activates RNA polymerase II by serine phosphorylation of the repetitive C-terminus domain (CTD) of its large subunit (POLR2A), allowing its escape from the promoter and elongation of the transcripts. Involved in cell cycle control and in RNA transcription by RNA polymerase II. Its expression and activity are constant throughout the cell cycle
Domains: Pkinase (PF00069)

Associated metabolites
Adenosine triphosphate; ADP

Gene Ontology
Function: protein serine/threonine kinase activity; protein kinase activity; purine nucleoside binding; binding; catalytic activity; transferase activity; transferase activity, transferring phosphorus-containing groups; kinase activity; nucleoside binding; adenyl nucleotide binding; adenyl ribonucleotide binding; atp binding
Process: metabolic process; phosphorylation; phosphate metabolic process; phosphorus metabolic process; cellular metabolic process; protein amino acid phosphorylation

References
PMID 15489334, PMID 18669648, PMID 19690332, PMID 18691976, PMID 19369195, PMID 18220336, PMID 17344846, PMID 9852112, PMID 17192257, PMID 8208544, PMID 7929589, PMID 7936635, PMID 8208556, PMID 8069918, PMID 9832506, PMID 10024882, PMID 10882074, PMID 15530371